Organomercury degradation pathway (EAWAG Biocatalysis/Biodegradation Database)

Organomercury Pathway Map
This pathway was started by Aidas Nasevicius and Jun OuYang, and completed by Stephen Stephens and Zhifu Sun, University of Minnesota.
Mercury is a highly toxic heavy metal (ToxFAQs: Mercury). Its toxicity can result from three different forms of it, elemental (Hg0), mercuric ion (Hg2+), or organic mercury compounds. It can be absorbed through respiratory tract, skin, or digestive tract, and give rise to poisoning. Mercury toxicity is related to its affinity to form tight coordinate bonds with sulfhydryl groups diffusely disrupting enzyme systems in multiple organs such as brain, kidney, and lung.
While mercury poisoning is still seen in some occupations, recently there has been much concern over the potential health hazards brought about by the contamination of many ecosystems. Different forms of mercury in the environment can be interconverted. Methylmercury may be formed in water and soil and accumulated in fish, which could cause mercury poisoning after ingestion.
Phenylmercuric acetate has been used as a pesticide, herbicide, fungicide, disinfectant and a preservative in cosmetics. Methylmercury chloride has been used as a fungicide. Some bacteria are resistant to inorganic mercury salts and organomercurials including the above two compounds because they contain two enzymes for mercury conversion. Organomercurial lyase cleaves the C-Hg bond and releases Hg(II) in addition to the respective organic compound (Begley et al., 1986). Mercuric reductase reduces Hg(II) to Hg0, which is less reactive and toxic, and easily volatilizes from the medium (Schiering et al., 1991). In the reactions shown in the graphical pathway map, thiolates act as ligands to the mercury. This reflects observations that cellular thiols act to coordinate mercury during biological mercury transport and are likely going on and coming off the surface of the enzymes organomercurial lyase and mercuric reductase, respectively.
Organisms known to start this pathway: Escherichia coli J53-1; Pseudomonas fluorescens.

Reactions in order from the starting compound:
1. Phenylmercury acetate (CC(=O)O[Hg]c1ccccc1) + H+ => Mercury (II) ([Hg++]) + Benzene (c1ccccc1) + Acetate (CC([O-])=O); catalysed by organomercurial lyase (EC 4.99.1.2); reference: Begley TP, Walts AE, Walsh CT. Biochemistry (1986) 25(22): 7186-92.
2. Mercury (II) ([Hg++]) + H+ => Methylmercury chloride (C[Hg]Cl) + Cl-; catalysed by organomercurial lyase (EC 4.99.1.2); reference: Begley TP, Walts AE, Walsh CT. Biochemistry (1986) 25(22): 7186-92.
3. Mercury (II) ([Hg++]) + 2e- => Mercury ([Hg]); catalysed by mercuric reductase (EC 1.16.1.1); reference: Schiering N, Kabsch W, Moore MJ, Distefano MD, Walsh CT, Pai EF. Nature (1991) 352(6331): 168-72.

Text map:
           Methylmercury     Phenylmercury
             chloride           acetate
            Escherichia       Pseudomonas
            coli J53-1        fluorescens
                 |                 |
                 |                 |
                 |                 |
                 |                 |
                 | organomercurial | organomercurial
                 | lyase           | lyase
                / \               / \
               /   \             /   \
              /     \           /     \
             /       \         /       \
            v         v       v         v
         Methane         Hg2+          Benzene   +   Acetate
            |             |              |              |
            |             |              |              |
            |             | mercuric     |              |
            |             | reductase    |              |
            |             |              |              |
            |             |              |              |
            v             v              v              v
          to the         Hg0           to the      Intermediary
       C1 Metabolic                   Beta-HCH      Metabolism
          Cycle                        Pathway        (KEGG)